Galactose metabolism in Salmonella paratyphi B (strain ATCC BAA-1250 / SPB7)

Class: Carbohydrate metabolism

Member: Galactokinase, gene galK (SPAB_02747), UniProt A9MTL0, EC 2.7.1.6
  alpha-D-galactose + ATP = alpha-D-galactose 1-phosphate + ADP + H(+) [RHEA:13553]
  Location: Cytoplasm
  Function: Catalyzes the transfer of the gamma-phosphate of ATP to D-galactose to form alpha-D-galactose-1-phosphate (Gal-1-P).
  Evidence for the pathway: by sequence model
